Regulation of skeletal muscle fiber development enabled by flnca and flncb Drer
Organism: Danio rerio
Type: Gene Ontology causal activity model
Gene products: flnca, flncb

Activities:
1. activity of flnca [genetic interaction: PMID 40244302]
   is causally upstream of or within regulation of skeletal muscle fiber development [genetic interaction: PMID 40244302]
2. activity of flncb [genetic interaction: PMID 40244302]
   is causally upstream of or within regulation of skeletal muscle fiber development [genetic interaction: PMID 40244302]